MKI67
Type: protein
Organism: Homo sapiens
Identifier: P46013
Protein name: Proliferation marker protein Ki-67

Curated causal relations that act on it:
1. IMPDH2 (Inosine-5'-monophosphate dehydrogenase 2) increases the expression of MKI67 by transcriptional regulation (indirect).
  Evidence (PMID 30518405; Homo sapiens): We further demonstrated that IMPDH2 overexpression accelerated G1/S phase cell cycle transition by inducing increased expression of cyclin D1 and Ki-67 and downregulation of p21Cip1 and p27Kip1. More importantly, G1/S phase cell cycle transition was triggered by IMPDH2 through activation of AKT activity, downregulation of mTOR and FOXO1 transcriptional activity.